RTR2 (SGD:S000002473)
GO-CAM causal activity model. Organism: Saccharomyces cerevisiae S288C.

Annotated activities:
- RTR2 has no recorded biological process [no data found: GO_REF:0000015]
- RTR2 has zinc ion binding [automatically integrated combinatorial: PMID 30358795]
Other statements:
- RTR2 (located in cytoplasm) [high throughput direct assay: PMID 14562095]
- RTR2 (located in nucleus) [high throughput direct assay: PMID 22842922]